MNXR143679: UDP-glucose:crocetin 8-O-D-glucosyltransferase

Reaction: UDP + beta-D-glucosyl crocetin = UDP-alpha-D-glucose + crocetin
Mass and charge balanced.
EC numbers: 2.4.1.271 (crocetin glucosyltransferase)

The same reaction in each source database:
- KEGG R09757 (UDP-glucose:crocetin 8-O-D-glucosyltransferase): UDP-glucose + Crocetin <=> UDP + beta-D-Glucosyl crocetin
- MetaCyc RXN-8471: UDP-alpha-D-glucose + crocetin => beta-D-glucosyl crocetin + UDP
- Rhea 31463: crocetin + UDP-alpha-D-glucose = beta-D-glucosyl crocetin + UDP
- ModelSEED rxn16601 (UDP-glucose:crocetin 8-O-D-glucosyltransferase; R09757; crocetin GTase; crocetin glucosyltransferase): UDP-glucose + H+ + Crocetin = UDP + beta-D-Glucosyl crocetin
- ModelSEED rxn24945 (UDP-glucose:crocetin 8-O-D-glucosyltransferase; RXN-8471.c; crocetin GTase; crocetin glucosyltransferase): H+ + Crocetin + UDP-GLUCOSE = UDP + beta-D-Glucosyl crocetin
